# High-throughput cluster 389
Organism: Saccharomyces cerevisiae S288C
Source: YHTP2008, clusters from affinity purification and mass spectrometry

Subunits:
1. TFA1
2. TFA2

Related known complex: TFIIE complex